quo (ZFIN:ZDB-GENE-030131-9944)
Organism: Danio rerio
Type: Gene Ontology causal activity model

Annotated activities:
- quob has guanyl-nucleotide exchange factor activity [sequence similarity: PMID 15380064]
- quob acts causally upstream of or within animal organ morphogenesis [mutant phenotype: PMID 15380064]
- quob acts causally upstream of or within mesoderm morphogenesis [mutant phenotype: PMID 15380064]